Organism: Homo sapiens
EC: 3.4.21.71
Specific function: Acts upon elastin.
Domains: Trypsin (PF00089)

Pathways:
Pancreatic secretion (map04972); Protein digestion and absorption (map04974)

Associated metabolites:
Elastin

Gene Ontology:
Biological process: proteolysis
Cellular component: extracellular space; extracellular region
Molecular function: serine-type endopeptidase activity

References:
PMID 15489334, PMID 16710414, PMID 3646943

Protein: Chymotrypsin-like elastase family member 2B (gene CELA2B, UniProt P08218, HMDBP13404); also called Elastase-2B